aloenin biosynthesis

Organisms with evidence: Aloe arborescens
Source: PlantCyc 17.0

Reaction steps:
1. malonyl-CoA + H+ => 6-(2,4-dihydroxy-6-methylphenyl)-4-hydroxypyran-2-one + coenzyme A + CO2 + H2O (EC 2.3.1; RXN-10725)
   enzyme: aloesone synthase [Aloe arborescens], encoded by PKS3; evidence: PMID 19348024. Note: A cDNA clone was isolated from Aloe plant by cDNA library screening. The cDNA was shown to encode a polyketide synthase named PKS3. It was recombinantly expressed in E.coli and the protein was functionally characterized. The enzyme is a multifunctional one that produces the heptaketide aloesone from seven molecules of malonyl-CoA, and two heptaketides.
2. S-adenosyl-L-methionine + 6-(2,4-dihydroxy-6-methylphenyl)-4-hydroxypyran-2-one => 6-(2,4-dihydroxy-6-methylphenyl)-4-methoxypyran-2-one + S-adenosyl-L-homocysteine (EC 2.1.1; RXN-24017)
   no enzyme is linked to this step in the database
3. UDP-α-D-glucose + 6-(2,4-dihydroxy-6-methylphenyl)-4-methoxypyran-2-one => aloenin + UDP + H+ (EC 2.4.1; RXN-10729)
   no enzyme is linked to this step in the database

Genes (1): PKS3

Identifier: PWY-6310
Pathway class: Polyketide Biosynthesis
Expected taxonomic range: Aloe
References: PMID 19348024, 12946402, 10426943, 12620338, 12226219, 8148006, 7727746, 17229146

Summary:
General background: Polyketide (exclusive of fatty acids) represent a large group of natural products, i.e. secondary metabolites that are widespread in fungi, bacteria and plants [PMID 12946402]. Polyketides are often involved as intermediates in the formation of a vast variety of secondary metabolites with mixed biosynthetic origin. Polyketide such as chalcone and 6'-deoxychalcone are precursors in the biosynthesis of thousands of biologically important compounds functioning as pigments, anti-pathogens (phytoalexins), UV protectants, signals for the interaction with microorganisms and mediators of fertility [PMID 10426943]. The entry enzymes of the biosynthesis of polyketides in plants are the polyketide synthases producing the general backbone of compounds who give rise to a large array of natural products representing an amazing degree of structural diversity. The chalcone synthase (CHS) and stilbene synthase (STS) are the most well-known plant polyketide synthases, however there exists a growing superfamily of related proteins referred to as CHS/STS-type proteins. Depending on the specific polyketide synthase involved very diverse compound classes evolve such as chalcones (flavonoid biosynthesis),stilbenes [PMID 10426943], stilbenecarboxylates [PMID 12620338], benzalacetone [PMID 12226219], pyrone, C-methylated chalcone and acridone alkaloids [PMID 8148006] [PMID 7727746]. The formation of polyketides resembles the biosynthesis of fatty acids but is different in various aspects. In contrast to fatty acid synthases (FAS) plant polyketide synthases (PKS) are relatively small homodimeric enzymes, which do not use the acyl carrier protein (ACP) as activating agent but utilize acyl-CoA esters directly as substrates. Although the synthesis of chalcone usually does not involve modifications by other proteins the chalcone derivatives reduced at a specific position in the synthesized aromatic ring are frequently found in plants increasing the structural variability of derivatives. This pathway differs from aloesone and aloesin biosynthesis as the enzyme aloesone synthase is mutifunctional and produces the hexaketide pyrone aloesone and two kinds of heptaketides [PMID 17229146].
